Fatty acid activation in Plasmodium knowlesi strain H
Subsystem of iAM_Pk459, a genome-scale metabolic model of Plasmodium knowlesi strain H. It holds 7 reactions and 5 genes.
The model file names no subsystems; reactions are grouped by the subsystem or pathway that their identifiers have in BiGG, VMH, KEGG or MetaCyc, so a group may be only a fragment of its pathway.

1. Fatty acid  CoA ligase  hexadecanoate (FACOAL160), EC 6.2.1.3
   ATP + CoA + Hexadecanoate (n-C16:0) → AMP + Palmitoyl-CoA (n-C16:0CoA) + Diphosphate  (cytosol)
   Genes: PKNH_0405800 or PKNH_1007700 or PKNH_1130800 or PKNH_1458600 or PKNH_1144300

2. Fatty acid  CoA ligase  octadecanoate (FACOAL180), EC 6.2.1.3
   ATP + CoA + Octadecanoate (n-C18:0) → AMP + Diphosphate + Stearoyl-CoA (n-C18:0CoA)  (cytosol)
   Genes: PKNH_0405800 or PKNH_1007700 or PKNH_1130800 or PKNH_1458600 or PKNH_1144300

3. Fatty acid  CoA ligase  octadecenoate (FACOAL181)
   ATP + CoA + Octadecenoate (n-C18:1) → AMP + Octadecenoyl-CoA (n-C18:1CoA) + Diphosphate  (cytosol)
   Genes: PKNH_0405800 or PKNH_1007700 or PKNH_1130800 or PKNH_1458600 or PKNH_1144300

4. Linoleic acid:CoA ligase (AMP-forming) (FACOAL1821), EC 6.2.1.3
   ATP + CoA + Linoleic acid (all cis C18:2) n-6 → AMP + Linoleic coenzyme A + Diphosphate  (cytosol)
   Genes: PKNH_0405800 or PKNH_1007700 or PKNH_1130800 or PKNH_1458600 or PKNH_1144300

5. Fatty-acid--CoA ligase (FACOAL204), EC 6.2.1.15
   Arachidonic acid + ATP + CoA → AMP + C20:4-CoA + Diphosphate  (cytosol)
   Genes: PKNH_0405800 or PKNH_1007700 or PKNH_1130800 or PKNH_1458600 or PKNH_1144300

6. Fatty-acid--CoA ligase (octanoate) (FACOAL80), EC 6.2.1.3
   ATP + CoA + Octanoate (n-C8:0) → AMP + Octanoyl-CoA (n-C8:0CoA) + Diphosphate  (cytosol)
   Genes: PKNH_0405800 or PKNH_1007700 or PKNH_1130800 or PKNH_1458600 or PKNH_1144300

7. Fatty acid  CoA ligase  hexadecenoate (FACOAL161)
   ATP + CoA + Hexadecenoate (n-C16:1) → AMP + Hexadecenoyl-CoA (n-C16:1CoA) + Diphosphate  (cytosol)
   Genes: PKNH_0405800 or PKNH_1007700 or PKNH_1130800 or PKNH_1458600 or PKNH_1144300